MNXR171035: reaction in the MetaNetX namespace

Reaction: H(+) (MNXM1) + NADPH (MNXM738702) + a 4,5-didehydrojasmonate (MNXM746748) = NADP(+) (MNXM5) + a jasmonate (MNXM733251)
Mass and charge balanced.
Compounds:
- H(+) (MNXM1; mnx:PROTON), H, charge 1, SMILES [H+]
- NADPH (MNXM738702; chebi:57783), C21H26N7O17P3, charge -4, SMILES NC(=O)C1=CN([C@@H]2O[C@H](COP(=O)([O-])OP(=O)([O-])OC[C@H]3O[C@@H](N4C=NC5=C4N=CN=C5N)[C@H](OP(=O)([O-])[O-])[C@@H]3O)[C@@H](O)[C@H]2O)C=CC1
- a 4,5-didehydrojasmonate (MNXM746748; chebi:142502), C12H15O3, charge -1, SMILES CC/C=C\CC1C(=O)C=CC1CC(=O)[O-]
- NADP(+) (MNXM5; chebi:58349), C21H25N7O17P3, charge -3, SMILES NC(=O)C1=CC=C[N+]([C@@H]2O[C@H](COP(=O)([O-])OP(=O)([O-])OC[C@H]3O[C@@H](N4C=NC5=C4N=CN=C5N)[C@H](OP(=O)([O-])[O-])[C@@H]3O)[C@@H](O)[C@H]2O)=C1
- a jasmonate (MNXM733251; chebi:136184), C12H17O3, charge -1, SMILES CC/C=C\CC1C(=O)CCC1CC(=O)[O-]

The same reaction in each source database:
- Rhea 58072: a 4,5-didehydrojasmonate + NADPH + H(+) = a jasmonate + NADP(+)
